EC 3.4.21.117: stratum corneum chymotryptic enzyme (BRENDA) (part 1 of 4)
Reaction: cleavage of proteins with aromatic side chains in the P1 position
Class: Hydrolases > Acting on peptide bonds (peptidases) > Serine endopeptidases
Synonyms: hK7, HSCCE, human stratum corneum chymotryptic enzyme, K7, kallikrein 7, kallikrein-7, kallikrein-related peptidase, kallikrein-related peptidase 7, KLK7, More, S01.300, SCCE, stratum corneum chymotryptic enzyme, tissue kallikrein, tissue kallikrein 7

Protein:
- Rattus norvegicus, Homo sapiens, Mus musculus [El Moujahed 1990, Lundstrom 1991, Egelrud 1993, Skytt 1995, Franzke 1996, Tanimoto 1999, Nylander-Lundqvist 1997, Ny 2004, Planque 2005, Tan 2006, Prezas 2006a, Diamandis 2004, Santin 2004, Tian 2004, Talieri 2004, Psyrri 2008, Prezas 2006b, Singh 2008, Fernandez 2007, Debela 2008, Pettus 2009, Buraczewska 2009, Xuan 2008, Eissa 2008, Dong 2008]
- further papers [Ramani 2008b, Termini 2008, Weidinger 2008, Ramani 2008c, Gabril 2010, Ohler 2010, Li 2009, Termini 2010, Morizane 2010, Talieri 2009, Ramani 2011, Jamaspishvili 2011, Walker 2014, Shropshire 2014, Arama 2015, Li 2014]
- Boxer and West Highland white terrier, gene KLK7; Canis lupus familiaris [Stenshamn 2006]
- gene KLK7; Homo sapiens [Deraison 2007, Ramani 2008a, Johnson 2007, Shan 2006]
- two different KLK7 transcripts, KLK7-253 and KLK7-181; Homo sapiens [Dong 2010]
- KLK7 (P49862); Homo sapiens [Boeckmann 2003, Yousef 2001, Kishi 2004, Caubet 2004, Vasilopoulos 2004, Debela 2007, Doering 2009, Oliveira 2015, Murafuji 2019, de Veer 2017, Silva 2017]
- KLK7 (P49862) (KLK7 (P49862): gene KLK7); Homo sapiens [Baretton 2006]
- KLK7 (P49862) (gene KLK7); Homo sapiens [Fernandez 2008]
- KLK7 (P49862) (gene KLK7 or PRSS6, genomic sequence); Homo sapiens [Yousef 2000]
- KLK7 (P49862) (gene KLK7, RNA sequence); Homo sapiens [Hansson 1994]
- KLK7 (P49862) (precursor); Homo sapiens [Debela 2006]
- Klk7 (Q91VE3); Mus musculus [Murafuji 2019]

Reaction and mechanism:
- cleavage of proteins with aromatic side chains in the P1 position (enzyme exhibits a marked preference for cleavage downstream of Arg residues); Rattus norvegicus [El Moujahed 1990]
- cleavage of proteins with aromatic side chains in the P1 position (enzyme is a chymotrypsin-like serine protease); Homo sapiens [Lundstrom 1991, Egelrud 1993, Hansson 1994, Skytt 1995, Franzke 1996, Tanimoto 1999, Nylander-Lundqvist 1997]
- cleavage of proteins with aromatic side chains in the P1 position (specific for amino acid residues with aromatic side chains in the P1 position); Homo sapiens [Skytt 1995]
- cleavage of proteins with aromatic side chains in the P1 position (substrate binding pocket contains an Asn residue); Homo sapiens [Yousef 2001]

Natural substrates and products:
- AACC insertion in the stratum corneum chymotryptic enzyme gene may result in a change to activity of stratum corneum chymotryptic enzyme within the skin barrier. Stratum corneum chymotryptic enzyme could have an important role in the development of atopic dermatitis; Homo sapiens [Vasilopoulos 2004]
- enzyme is regulated by steroid hormones; Homo sapiens [Yousef 2000]
- enzyme may contribute to tumor cell growth, tumor spread, and the metastatic potential of ovarian tumor cells; Homo sapiens [Tanimoto 1999]
- epidermal hyperproliferation and decreased skin barrier function in mice overexpressing stratum corneum chymotryptic enzyme; Homo sapiens [Ny 2004]
- gene expression might be involved in lung tumorigenesis; Homo sapiens [Planque 2005]
- high enzyme activity shows a significantly better prognosis in breast cancer; Homo sapiens [Baretton 2006]
- increased expression of kallikrein 7 and decreased expression of its inhibitor antileukoprotease might play an important role in cervical adenocarcinoma development; Homo sapiens [Tian 2004]
- kallikrein 7 is involved in desquamation; Homo sapiens [Caubet 2004]
- kallikrein 7 is involved in pathological keratinization, psoriasis and ovarian cancer; Homo sapiens [Fernandez 2007]
- kallikrein 7 participates in normal desquamation by facilitating cell shedding at the skin surface, and it degrades components of the extracellular matrix, the aberrant expression and secretion of kallikrein 7 in human tumors may facilitate metastasis by directly degrading components of the extracellular matrix and may thus play an important role in tumorigenesis, overview, the enzyme is implicated in the degradation of intercellular cohesive structures in the stratum corneum preceding desquamation; Homo sapiens [Ramani 2008a]
- the enzyme causes canine atopic dermatitis; Canis lupus familiaris [Stenshamn 2006]
- the enzyme participates in skin desquamation but is also implicated in diverse skin diseases and is a potential biomarker of ovarian cancer; Homo sapiens [Debela 2007]
- the enzyme shows a unique extended chymotrypsin-like specificity and beta-amyloid peptide-degrading capacity; Rattus norvegicus [Shropshire 2014]
- beta-amyloid peptide + H2O -> ? (degradation, the enzyme cleaves after both Phe residues within the core of Abeta42 in vitro, thereby inhibiting A? fibril formation and promoting the degradation of preformed fibrils); Rattus norvegicus [Shropshire 2014]
- E-cadherin + H2O -> ? (kallikrein 7 degrades extracellular matrix proteins, and enhances pancreatic cancer cell invasion by shedding E-cadherin, overview); Homo sapiens [Johnson 2007]
- Fibronectin + H2O -> ? (kallikrein degrades components of the extracellular matrix); Homo sapiens [Ramani 2008a]
- polypeptide + H2O -> peptides; Rattus norvegicus, Homo sapiens [El Moujahed 1990, Hansson 1994, Franzke 1996, Nylander-Lundqvist 1997, Yousef 2000]
- polypeptide + H2O -> peptides (catalyzes the degradation of intercellular cohesive structures in the cornified layer of the skin in the continous sheeding of the cells from the skin surface); Homo sapiens [Skytt 1995, Tanimoto 1999]
- polypeptide + H2O -> peptides (involved in desquamation in plantar stratum corneum); Homo sapiens [Lundstrom 1991, Egelrud 1993, Skytt 1995]
- polypeptide + H2O -> peptides (involved in pathological keratinization, psoriasis, and ovarian cancer); Homo sapiens [Yousef 2001]
- polypeptide + H2O -> peptides (mediates shedding and desquamation of skin cells); Homo sapiens [Tanimoto 1999]

Substrates and products:
- KLK7 exerts chymotryptic-like cleavage preferences. KLK7 subsite preferences are also characterised in the P2-P2 region, demonstrating a preference for hydrophobic residues in the non-prime and hydrophilic residues in the prime subsites; Homo sapiens [Silva 2017]
- active site structure and substrate specificity, overview, kallikrein 7 exhibits large positively charged surface patches, representing putative exosites for prime side substrate recognition, overview; Homo sapiens [Debela 2007]
- enzyme exhibits a marked preference for cleavage downstream of Arg residues; Rattus norvegicus [El Moujahed 1990]
- no activity with laminin; Homo sapiens [Ramani 2008a]
- no cleavage of desmoglein 1; Homo sapiens [Caubet 2004]
- no kininogenase activity; Rattus norvegicus [El Moujahed 1990]
- recombinant enzyme proform is activated by digestion with trypsin; Homo sapiens [Hansson 1994]
- similar to KLK5, KLK7 degrades proteins of corneodesmosomes, which are most likely physiological substrates of KLKs expressed in the stratum corneum of skin; Homo sapiens [Debela 2008]
- substrate specificity; Homo sapiens [Skytt 1995]
- succinyl-Ala-Ala-Pro-Phe-tripeptidyl-p-nitroanilide is no substrate; Homo sapiens [Debela 2006]
- the P3-P'3' sequence NLYRVR is identified as a preferred substrate for the enzyme, glutamate at position P3' is also well accepted, substrate specificity, overview. No activity with Abz-KVYFFFRENAI-Q-N-[2,4-dinitrophenyl]-ethylenediamine. Kininogenase activity of the enzyme using as substrate a synthetic peptide derived from human kininogen (Abz-MISLMKRPPGFSPFRSSRI-NH2) containing the amino acids F and M as two possible cleavage site; Homo sapiens [Oliveira 2015]
- the enzyme's consensus motif is RX0(Y/F)-/-(Y/F)-/-(S/A/G/T) or RX0(Y/F)-/-(S/T/A) (0 = hydrophobic); Rattus norvegicus [Shropshire 2014]
- the most favored P1 residue of hK7 is Tyr followed by Ala, Met, and Nle, whereas Phe is ranked rather low, and Trp seems to be totally excluded, at S2, the most preferred residue is again Tyr, well ahead of the medium-sized hydrophobic residues Leu, Nle, Thr, Met, and Phe, whereas Gly is almost not tolerated, at S3 and S4, nearly all residues are accepted with a slight preference for hydrophobic side chains; Homo sapiens [Debela 2006]
- Abz-AIKFFSA-Q-N-[2,4-dinitrophenyl]-ethylenediamine + H2O -> Abz-AIKFF + SA-Q-N-[2,4-dinitrophenyl]-ethylenediamine; Homo sapiens [Oliveira 2015]
- Abz-ALFSSK-Q-N-[2,4-dinitrophenyl]-ethylenediamine + H2O -> Abz-ALF + SSK-Q-N-[2,4-dinitrophenyl]-ethylenediamine; Homo sapiens [Oliveira 2015]
- Abz-FLFSSK-Q-N-[2,4-dinitrophenyl]-ethylenediamine + H2O -> Abz-FLF + SSK-Q-N-[2,4-dinitrophenyl]-ethylenediamine; Homo sapiens [Oliveira 2015]
- Abz-GFSPFRSSRI-Q-N-[2,4-dinitrophenyl]-ethylenediamine + H2O -> Abz-GFSPF + RSSRI-Q-N-[2,4-dinitrophenyl]-ethylenediamine; Homo sapiens [Oliveira 2015]
- Abz-GFSPFRSSRIGEIKEETT-Q-N-[2,4-dinitrophenyl]-ethylenediamine + H2O -> Abz-GFSPF + RSSRIGEIKEETT-Q-N-[2,4-dinitrophenyl]-ethylenediamine; Homo sapiens [Oliveira 2015]
- Abz-GLFSSK-Q-N-[2,4-dinitrophenyl]-ethylenediamine + H2O -> Abz-GLF + SSK-Q-N-[2,4-dinitrophenyl]-ethylenediamine; Homo sapiens [Oliveira 2015]
- Abz-HLFSSK-Q-N-[2,4-dinitrophenyl]-ethylenediamine + H2O -> Abz-HLF + SSK-Q-N-[2,4-dinitrophenyl]-ethylenediamine; Homo sapiens [Oliveira 2015]
- Abz-ILFSSK-Q-N-[2,4-dinitrophenyl]-ethylenediamine + H2O -> Abz-ILF + SSK-Q-N-[2,4-dinitrophenyl]-ethylenediamine; Homo sapiens [Oliveira 2015]
- Abz-KAFSSK-Q-N-[2,4-dinitrophenyl]-ethylenediamine + H2O -> Abz-KAF + SSK-Q-N-[2,4-dinitrophenyl]-ethylenediamine; Homo sapiens [Oliveira 2015]
- Abz-KFFSSK-Q-N-[2,4-dinitrophenyl]-ethylenediamine + H2O -> Abz-KFF + SSK-Q-N-[2,4-dinitrophenyl]-ethylenediamine; Homo sapiens [Oliveira 2015]
- Abz-KLFSSE-Q-N-[2,4-dinitrophenyl]-ethylenediamine + H2O -> Abz-KLF + SSE-Q-N-[2,4-dinitrophenyl]-ethylenediamine; Homo sapiens [Oliveira 2015]
- Abz-KLFSSK-Q-N-[2,4-dinitrophenyl]-ethylenediamine + H2O -> Abz-KLF + SSK-Q-N-[2,4-dinitrophenyl]-ethylenediamine; Homo sapiens [Oliveira 2015]
- Abz-KLTWLPL-Q-N-[2,4-dinitrophenyl]-ethylenediamine + H2O -> Abz-KLTW + LPL-Q-N-[2,4-dinitrophenyl]-ethylenediamine; Homo sapiens [Oliveira 2015]
- Abz-KLYSSK-Q-N-[2,4-dinitrophenyl]-ethylenediamine + H2O -> Abz-KLY + SSK-Q-N-[2,4-dinitrophenyl]-ethylenediamine; Homo sapiens [Oliveira 2015]
- Abz-KPFSSK-Q-N-[2,4-dinitrophenyl]-ethylenediamine + H2O -> Abz-KPF + SSK-Q-N-[2,4-dinitrophenyl]-ethylenediamine; Homo sapiens [Oliveira 2015]
- Abz-KVFSSK-Q-N-[2,4-dinitrophenyl]-ethylenediamine + H2O -> Abz-KVF + SSK-Q-N-[2,4-dinitrophenyl]-ethylenediamine; Homo sapiens [Oliveira 2015]
- Abz-KYFSSK-Q-N-[2,4-dinitrophenyl]-ethylenediamine + H2O -> Abz-KYF + SSK-Q-N-[2,4-dinitrophenyl]-ethylenediamine; Homo sapiens [Oliveira 2015]
- Abz-LLFSSK-Q-N-[2,4-dinitrophenyl]-ethylenediamine + H2O -> Abz-LLF + SSK-Q-N-[2,4-dinitrophenyl]-ethylenediamine; Homo sapiens [Oliveira 2015]
- Abz-LMEKWTW-Q-N-[2,4-dinitrophenyl]-ethylenediamine + H2O -> Abz-LMEKW + TW-Q-N-[2,4-dinitrophenyl]-ethylenediamine; Homo sapiens [Oliveira 2015]
- Abz-MISLMKRP-Q-N-[2,4-dinitrophenyl]-ethylenediamine + H2O -> Abz-MISLM + KRP-Q-N-[2,4-dinitrophenyl]-ethylenediamine; Homo sapiens [Oliveira 2015]
- Abz-NLFSSK-Q-N-[2,4-dinitrophenyl]-ethylenediamine + H2O -> Abz-NLF + SSK-Q-N-[2,4-dinitrophenyl]-ethylenediamine; Homo sapiens [Oliveira 2015]
- Abz-PHVMRFP-Q-N-[2,4-dinitrophenyl]-ethylenediamine + H2O -> Abz-PHVM + RFP-Q-N-[2,4-dinitrophenyl]-ethylenediamine; Homo sapiens [Oliveira 2015]
- Abz-QLFSSK-Q-N-[2,4-dinitrophenyl]-ethylenediamine + H2O -> Abz-QLF + SSK-Q-N-[2,4-dinitrophenyl]-ethylenediamine; Homo sapiens [Oliveira 2015]
- Abz-RLFSSK-Q-N-[2,4-dinitrophenyl]-ethylenediamine + H2O -> Abz-RLF + SSK-Q-N-[2,4-dinitrophenyl]-ethylenediamine; Homo sapiens [Oliveira 2015]
- Abz-VARPYYL-Q-N-[2,4-dinitrophenyl]-ethylenediamine + H2O -> Abz-VARPYY + L-Q-N-[2,4-dinitrophenyl]-ethylenediamine; Homo sapiens [Oliveira 2015]
- Abz-VLFSSK-Q-N-[2,4-dinitrophenyl]-ethylenediamine + H2O -> Abz-VLF + SSK-Q-N-[2,4-dinitrophenyl]-ethylenediamine; Homo sapiens [Oliveira 2015]
- Abz-VQFYQGP-Q-N-[2,4-dinitrophenyl]-ethylenediamine + H2O -> Abz-VQFY + QGP-Q-N-[2,4-dinitrophenyl]-ethylenediamine; Homo sapiens [Oliveira 2015]
- Abz-VQMRGFA-Q-N-[2,4-dinitrophenyl]-ethylenediamine + H2O -> Abz-VQM + RGF + A-Q-N-[2,4-dinitrophenyl]-ethylenediamine; Homo sapiens [Oliveira 2015]
- Abz-YNPFVFT-Q-N-[2,4-dinitrophenyl]-ethylenediamine + H2O -> Abz-YNPF + VF + T-Q-N-[2,4-dinitrophenyl]-ethylenediamine; Homo sapiens [Oliveira 2015]
- Abz-YWSIQPF-Q-N-[2,4-dinitrophenyl]-ethylenediamine + H2O -> Abz-Y + WSIQPF + Q-N-[2,4-dinitrophenyl]-ethylenediamine; Homo sapiens [Oliveira 2015]
- Ac-ED(5-[(2-aminoethyl)amino]naphthalene-1-sulfonic acid)KPILFRLGK(4-(4-dimethylaminophenylazo)benzoic acid)E-NH2 + H2O -> ?; Homo sapiens [Doering 2009]
- Ac-EFKPILWRLGC-(6-(9-oxo-9H-acridin-10-yl)-hexanoate)E-NH2 + H2O -> ?; Homo sapiens [Doering 2009]
- acetyl-Phe-Val-Arg-4-nitroanilide + H2O -> acetyl-Phe-Val-Arg + 4-nitroaniline (chromogenic substrate); Homo sapiens [Franzke 1996]
- acidic sphingomyelinase + H2O -> ?; Homo sapiens [Eissa 2008]
- acidic-sphingomyelinase + H2O -> ?; Homo sapiens [Debela 2008]
- AGCKNFFWKTFTSC + H2O -> AGCKNFF + WKTFTSC; Homo sapiens [Oliveira 2015]
- Arg-Pro-Tyr-4-nitroanilide + H2O -> ?; Homo sapiens [Deraison 2007]
- ATHPFIIQ + H2O -> ATHPF + IIQ; Homo sapiens [Oliveira 2015]
- benzoyl-Phe-Val-Arg-7-amido-4-methylcoumarin + H2O -> benzoyl-Phe-Val-Arg + 7-amino-4-methylcoumarin; Rattus norvegicus [El Moujahed 1990]
- benzyloxycarbonyl-FR-7-amido-4-methylcoumarin + H2O -> benzyloxycarbonyl-FR + 7-amino-4-methylcoumarin; Homo sapiens [Debela 2006]
- benzyloxycarbonyl-LR-7-amido-4-methylcoumarin + H2O -> benzyloxycarbonyl-LR + 7-amino-4-methylcoumarin; Homo sapiens [Debela 2006]
- benzyloxycarbonyl-Phe-Arg-7-amido-4-methylcoumarin + H2O -> benzyloxycarbonyl-Phe-Arg + 7-amino-4-methylcoumarin; Rattus norvegicus [El Moujahed 1990]
- beta-amyloid peptide + H2O -> ? (degradation); Rattus norvegicus [Shropshire 2014]
- beta-glucocerebrosidase + H2O -> ?; Homo sapiens [Debela 2008, Eissa 2008]
- casein + H2O -> ?; Homo sapiens [Lundstrom 1991]
- cathelicidin + H2O -> ?; Homo sapiens [Debela 2008]
- corneodesmosin + H2O -> ?; Homo sapiens [Caubet 2004]
- corneodesmosin + H2O -> ? (KLK7 degrades corneodesmosomes CDSN, DSC1, and DSG1); Homo sapiens [Eissa 2008]
- D-Ile-Pro-Arg-4-nitroanilide + H2O -> D-Ile-Pro-Arg + 4-nitroaniline (chromogenic substrate); Homo sapiens [Egelrud 1993, Franzke 1996]
- D-Ile-Pro-Arg-4-nitroanilide + H2O -> D-Ile-Pro-Arg + 4-nitroaniline (i.e. S2288); Homo sapiens [Egelrud 1993, Franzke 1996]
- D-Ile-Pro-Arg-4-nitroanilide + H2O -> D-Ile-Pro-Arg + 4-nitroaniline (low activity); Homo sapiens [Franzke 1996]
- desmocollin 1 + H2O -> ?; Homo sapiens [Caubet 2004]
- desmoglein 1 + H2O -> ? (kallikrein 7 cleaves both recombinant desmoglein 1 and desmoglein 2 in vitro); Homo sapiens [Ramani 2008b]
- desmoglein 2 + H2O -> ? (kallikrein 7 cleaves both recombinant desmoglein 1 and desmoglein 2 in vitro. Ectopic expression of kallikrein 7 in BxPC-3 pancreatic cancer cells which express desoglein 2 but not desmoglein 1 or kallikrein 7 confirms the cleavage of desmoglein 2 in vivo); Homo sapiens [Ramani 2008b]
- DYEAGGY + H2O -> L-Asp-L-Tyr + EAGGY; Homo sapiens [Oliveira 2015]
- E-cadherin + H2O -> ? (epithelial cell adhesion molecule); Homo sapiens [Johnson 2007]
- Fibronectin + H2O -> ? (kallikrein 7 is a chymostatin-like serine protease); Homo sapiens [Ramani 2008a]
- GNYDGPD + H2O -> GNY + DGPD; Homo sapiens [Oliveira 2015]
- GVRPHGF + H2O -> GV + RPHGF; Homo sapiens [Oliveira 2015]
- human pro-interleukin 1beta + H2O -> human interleukin beta1 + ? (recombinant enzyme and substrate; product: product can be further degraded by the enzyme leading to its inactivation); Homo sapiens [Nylander-Lundqvist 1997]
- human pro-interleukin 1beta + H2O -> human interleukin beta1 + ? (recombinant enzyme and substrate; product: product is in the active form); Homo sapiens [Nylander-Lundqvist 1997]
- human pro-interleukin 1beta + H2O -> human interleukin beta1 + ? (several claevage sites; product: product can be further degraded by the enzyme leading to its inactivation); Homo sapiens [Nylander-Lundqvist 1997]
- human pro-interleukin 1beta + H2O -> human interleukin beta1 + ? (several claevage sites; product: product is in the active form); Homo sapiens [Nylander-Lundqvist 1997]
- human pro-interleukin 1beta + H2O -> human interleukin beta1 + ? (substrate is in the inactive form; product: product can be further degraded by the enzyme leading to its inactivation); Homo sapiens [Nylander-Lundqvist 1997]
- human pro-interleukin 1beta + H2O -> human interleukin beta1 + ? (substrate is in the inactive form; product: product is in the active form); Homo sapiens [Nylander-Lundqvist 1997]
- insulin beta chain + H2O -> ? (the most preferred P1 residue of KLK7 is Tyr, followed by Ala and Met, whereas Phe, Arg, and Lys are ranked quite low. Tyr is favored at S2 over the medium-sized hydrophobic residues Leu, Thr, Met, and Phe. In agreement with these findings, KLK7 cleaves the insulin B-chain after Asn-Gln-His-Leu, Glu-Ala-Leu-Tyr, Gly-Phe-Phe-Tyr, and Arg-Gly-Phe-Phe); Homo sapiens [Debela 2008]
- kallistatin + H2O -> ?; Homo sapiens [Oliveira 2015]
- KHLF-4-nitroanilide + H2O -> KLHLF + 4-nitroaniline; Homo sapiens [de Veer 2017]
- KHLY-4-nitroanilide + H2O -> KLHLY + 4-nitroaniline; Homo sapiens [de Veer 2017]
- L-Phe-7-amido-4-methylcoumarin + H2O -> L-Phe + 7-amino-4-methylcoumarin; Homo sapiens [Debela 2007]
- L-Tyr-7-amido-4-methylcoumarin + H2O -> L-Tyr + 7-amino-4-methylcoumarin; Homo sapiens [Debela 2007]
- LMQHPQD + H2O -> LM + QHPQD; Homo sapiens [Oliveira 2015]
- Mca-Arg-Pro-Lys-Pro-Val-Glu-Nva-Trp-Arg-Lys(Dnp)-NH2 + H2O -> ?; Homo sapiens [Fernandez 2008]
- Mca-Arg-Pro-Lys-Pro-Val-Glu-Nva-Trp-Arg-Lys(Dnp)-NH2 + H2O -> ? (a fluorogenic peptide substrate); Homo sapiens [Ramani 2008a, Johnson 2007]
- MeO-succinly-Arg-Pro-Tyr-4-nitroanilide + H2O -> ?; Homo sapiens [Deraison 2007]
- methoxy-succinyl-Ala-Ala-Pro-Met-4-nitroanilide + H2O -> methoxy-succinyl-Ala-Ala-Pro-Met + 4-nitroaniline (chromogenic substrate); Homo sapiens [Franzke 1996]
- methoxy-succinyl-Ala-Ala-Pro-Met-4-nitroanilide + H2O -> methoxy-succinyl-Ala-Ala-Pro-Met + 4-nitroaniline (low activity); Homo sapiens [Franzke 1996]
- methoxy-succinyl-Ala-Ala-Pro-Phe-4-nitroanilide + H2O -> methoxy-succinyl-Ala-Ala-Pro-Phe + 4-nitroaniline (chromogenic substrate); Homo sapiens [Franzke 1996]
- methoxy-succinyl-Ala-Ala-Pro-Phe-4-nitroanilide + H2O -> methoxy-succinyl-Ala-Ala-Pro-Phe + 4-nitroaniline (low activity); Homo sapiens [Franzke 1996]
- methoxy-succinyl-Arg-Pro-Tyr-4-nitroanilide + H2O -> methoxy-succinyl-Arg-Pro-Tyr + 4-nitroaniline; Homo sapiens [de Veer 2017]
- methoxy-succinyl-Arg-Pro-Tyr-4-nitroanilide + H2O -> methoxy-succinyl-Arg-Pro-Tyr + 4-nitroaniline (best substrate); Homo sapiens [Egelrud 1993, Franzke 1996]
- methoxy-succinyl-Arg-Pro-Tyr-4-nitroanilide + H2O -> methoxy-succinyl-Arg-Pro-Tyr + 4-nitroaniline (chromogenic substrate); Homo sapiens [Egelrud 1993, Franzke 1996]
- methoxy-succinyl-Arg-Pro-Tyr-4-nitroanilide + H2O -> methoxy-succinyl-Arg-Pro-Tyr + 4-nitroaniline (i.e. S2586); Homo sapiens [Egelrud 1993, Franzke 1996]
- methoxy-succinyl-Arg-Pro-Tyr-7-amido-4-methylcoumarin + H2O -> methoxy-succinyl-Arg-Pro-Tyr + 7-amino-4-methylcoumarin; Homo sapiens [Silva 2017]
- methoxy-succinyl-Arg-Pro-Tyr-p-nitroanilide + H2O -> methoxy-succinyl-Arg-Pro-Tyr + p-nitroaniline; Homo sapiens [Debela 2006]
- N-carbobenzoxy-Gly-Pro-Arg-4-nitroanilide + H2O -> N-carbobenzoxy-Gly-Pro-Arg + 4-nitroaniline (chromogenic substrate); Homo sapiens [Franzke 1996]
- N-carbobenzoxy-Gly-Pro-Arg-4-nitroanilide + H2O -> N-carbobenzoxy-Gly-Pro-Arg + 4-nitroaniline (low activity); Homo sapiens [Franzke 1996]

References:
[Boeckmann 2003] Boeckmann, B.; Bairoch, A.; Apweiler, R.; Blatter, M.C.; Estreicher, A.; Gasteiger, E.; Martin M.J.; Michoud, K.; O'Donovan, C.; Phan, I.; Pilbout, S.; Schneider, M. The SWISS-PROT protein knowledgebase and its supplement TrEMBL (2003), Nucleic Acids Res., 31, 365-370.
[El Moujahed 1990] El Moujahed, A.; Gutman, N.; Brillard, M.; Gauthier, F. Substrate specificity of two kallikrein family gene products isolated from the rat submandibular gland (1990), FEBS Lett., 265, 137-140.
[Yousef 2001] Yousef, G.M.; Diamandis, E.P. The new human tissue kallikrein gene family: structure, function, and association to disease (2001), Endocr. Rev., 22, 184-204.
[Lundstrom 1991] Lundstrom, A.; Egelrud, T. Stratum corneum chymotryptic enzyme: a proteinase which may be generally present in the stratum corneum and with a possible involvement in desquamation (1991), Acta Derm. Venereol., 71, 471-474.
[Egelrud 1993] Egelrud, T. Purification and preliminary characterization of stratum corneum chymotryptic enzyme: a proteinase that may be involved in desquamation (1993), J. Invest. Dermatol., 101, 200-204.
[Hansson 1994] Hansson, L.; Stromqvist, M.; Backman, A.; Wallbrandt, P.; Carlstein, A.; Egelrud, T. Cloning, expression, and characterization of stratum corneum chymotryptic enzyme. A skin-specific human serine proteinase (1994), J. Biol. Chem., 269, 19420-19426.
[Skytt 1995] Skytt, A.; Stromqvist, M.; Egelrud, T. Primary substrate specificity of recombinant human stratum corneum chymotryptic enzyme (1995), Biochem. Biophys. Res. Commun., 211, 586-589.
[Franzke 1996] Franzke, C.W.; Baici, A.; Bartels, J.; Christophers, E.; Wiedow, O. Antileukoprotease inhibits stratum corneum chymotryptic enzyme. Evidence for a regulative function in desquamation (1996), J. Biol. Chem., 271, 21886-21890.
[Tanimoto 1999] Tanimoto, H.; Underwood, L.J.; Shigemasa, K.; Yan Yan, M.S.; Clarke, J.; Parmley, T.H.; O'Brien, T.J. The stratum corneum chymotryptic enzyme that mediates shedding and desquamation of skin cells is highly overexpressed in ovarian tumor cells (1999), Cancer, 86, 2074-2082.
[Nylander-Lundqvist 1997] Nylander-Lundqvist, E.; Egelrud, T. Formation of active IL-1 beta from pro-IL-1 beta catalyzed by stratum corneum chymotryptic enzyme in vitro (1997), Acta Derm. Venereol., 77, 203-206.
[Yousef 2000] Yousef, G.M.; Scorilas, A.; Magklara, A.; Soosaipillai, A.; Diamandis, E.P. The KLK7 (PRSS6) gene, encoding for the stratum corneum chymotryptic enzyme is a new member of the human kallikrein gene family - genomic characterization, mapping, tissue expression and hormonal regulation (2000), Gene, 254, 119-128.
[Ny 2004] Ny, A.; Egelrud, T. Epidermal hyperproliferation and decreased skin barrier function in mice overexpressing stratum corneum chymotryptic enzyme (2004), Acta Derm. Venereol., 84, 18-22.
[Planque 2005] Planque, C.; de Monte, M.; Guyetant, S.; Rollin, J.; Desmazes, C.; Panel, V.; Lemarie, E.; Courty, Y. KLK5 and KLK7, two members of the human tissue kallikrein family, are differentially expressed in lung cancer (2005), Biochem. Biophys. Res. Commun., 329, 1260-1266.
[Tan 2006] Tan, O.L.; Whitbread, A.K.; Clements, J.A.; Dong, Y. Kallikrein-related peptidase (KLK) family mRNA variants and protein isoforms in hormone-related cancers: do they have a function? (2006), Biol. Chem., 387, 697-705.
[Prezas 2006a] Prezas, P.; Arlt, M.J.; Viktorov, P.; Soosaipillai, A.; Holzscheiter, L.; Schmitt, M.; Talieri, M.; Diamandis, E.P.; Krueger, A.; Magdolen, V. Overexpression of the human tissue kallikrein genes KLK4, 5, 6, and 7 increases the malignant phenotype of ovarian cancer cells (2006), Biol. Chem., 387, 807-811.
[Diamandis 2004] Diamandis, E.P.; Scorilas, A.; Kishi, T.; Blennow, K.; Luo, L.Y.; Soosaipillai, A.; Rademaker, A.W.; Sjogren, M. Altered kallikrein 7 and 10 concentrations in cerebrospinal fluid of patients with Alzheimers disease and frontotemporal dementia (2004), Clin. Biochem., 37, 230-237.
[Kishi 2004] Kishi, T.; Soosaipillai, A.; Grass, L.; Little, S.P.; Johnstone, E.M.; Diamandis, E.P. Development of an immunofluorometric assay and quantification of human kallikrein 7 in tissue extracts and biological fluids (2004), Clin. Chem., 50, 709-716.
[Baretton 2006] Baretton, G.; Luther, T.; Tjan-Heijnen, V.C.; Talieri, M.; Schmitt, M.; Sweep, F.C.; Span, P.N.; Magdolen, V. Quantitative reverse transcription-PCR assay for detection of mRNA encoding full-length human tissue kallikrein 7: prognostic relevance of KLK7 mRNA expression in breast cancer (2006), Clin. Chem., 52, 1070-1079.
[Santin 2004] Santin, A.D.; Cane, S.; Bellone, S.; Bignotti, E.; Palmieri, M.; De Las Casas, L.E.; Roman, J.J.; Anfossi, S.; OBrien, T.; Pecorelli, S. The serine protease stratum corneum chymotryptic enzyme (kallikrein 7) is highly overexpressed in squamous cervical cancer cells (2004), Gynecol. Oncol., 94, 283-288.
[Caubet 2004] Caubet, C.; Jonca, N.; Brattsand, M.; Guerrin, M.; Bernard, D.; Schmidt, R.; Egelrud, T.; Simon, M.; Serre, G. Degradation of corneodesmosome proteins by two serine proteases of the kallikrein family, SCTE/KLK5/hK5 and SCCE/KLK7/hK7 (2004), J. Invest. Dermatol., 122, 1235-1244.
[Vasilopoulos 2004] Vasilopoulos, Y.; Cork, M.J.; Murphy, R.; Williams, H.C.; Robinson, D.A.; Duff, G.W.; Ward, S.J.; Tazi-Ahnini, R. Genetic association between an AACC insertion in the 3UTR of the stratum corneum chymotryptic enzyme gene and atopic dermatitis (2004), J. Invest. Dermatol., 123, 62-66.
[Tian 2004] Tian, X.; Shigemasa, K.; Hirata, E.; Gu, L.; Uebaba, Y.; Nagai, N.; OBrien, T.J.; Ohama, K. Expression of human kallikrein 7 (hK7/SCCE) and its inhibitor antileukoprotease (ALP/SLPI) in uterine endocervical glands and in cervical adenocarcinomas (2004), Oncol. Rep., 12, 1001-1006.
[Talieri 2004] Talieri, M.; Diamandis, E.P.; Gourgiotis, D.; Mathioudaki, K.; Scorilas, A. Expression analysis of the human kallikrein 7 (KLK7) in breast tumors: A new potential biomarker for prognosis of breast carcinoma (2004), Thromb. Haemost., 91, 180-186.
[Psyrri 2008] Psyrri, A.; Kountourakis, P.; Scorilas, A.; Markakis, S.; Camp, R.; Kowalski, D.; Diamandis, E.P.; Dimopoulos, M.A. Human tissue kallikrein 7, a novel biomarker for advanced ovarian carcinoma using a novel in situ quantitative method of protein expression (2008), Ann. Oncol., 19, 1271-1277.
[Prezas 2006b] Prezas, P.; Scorilas, A.; Yfanti, C.; Viktorov, P.; Agnanti, N.; Diamandis, E.; Talieri, M. The role of human tissue kallikreins 7 and 8 in intracranial malignancies (2006), Biol. Chem., 387, 1607-1612.
[Singh 2008] Singh, J.; Naran, A.; Misso, N.L.; Rigby, P.J.; Thompson, P.J.; Bhoola, K.D. Expression of kallikrein-related peptidases (KRP/hK5, 7, 6, 8) in subtypes of human lung carcinoma (2008), Int. Immunopharmacol., 8, 300-306.
[Debela 2006] Debela, M.; Magdolen, V.; Schechter, N.; Valachova, M.; Lottspeich, F.; Craik, C.S.; Choe, Y.; Bode, W.; Goettig, P. Specificity profiling of seven human tissue kallikreins reveals individual subsite preferences (2006), J. Biol. Chem., 281, 25678-25688.
[Deraison 2007] Deraison, C.; Bonnart, C.; Lopez, F.; Besson, C.; Robinson, R.; Jayakumar, A.; Wagberg, F.; Brattsand, M.; Hachem, J.P.; Leonardsson, G.; Hovnanian, A. LEKTI fragments specifically inhibit KLK5, KLK7, and KLK14 and control desquamation through a pH-dependent interaction (2007), Mol. Biol. Cell, 18, 3607-3619.
[Debela 2007] Debela, M.; Hess, P.; Magdolen, V.; Schechter, N.M.; Steiner, T.; Huber, R.; Bode, W.; Goettig, P. Chymotryptic specificity determinants in the 1.0 A structure of the zinc-inhibited human tissue kallikrein 7 (2007), Proc. Natl. Acad. Sci. USA, 104, 16086-16091.
[Fernandez 2007] Fernandez, I.S.; Staendker, L.; Forssmann, W.G.; Gimenez-Gallego, G.; Romero, A. Crystallization and preliminary crystallographic studies of human kallikrein 7, a serine protease of the multigene kallikrein family (2007), Acta Crystallogr. Sect. F, F63, 669-672.
[Stenshamn 2006] Stenshamn, K.; Bongcam-Rudloff, E.; Hillbertz, N.S.; Nodtvedt, A.; Bergvall, K.; Hedhammar, A.; Andersson, G. Evaluation of kallikrein 7 as a disease-causing gene for canine atopic dermatitis using microsatellite-based association mapping (2006), Anim. Genet., 37, 601-603.
[Ramani 2008a] Ramani, V.C.; Haun, R.S. The extracellular matrix protein fibronectin is a substrate for kallikrein 7 (2008), Biochem. Biophys. Res. Commun., 369, 1169-1173.
[Johnson 2007] Johnson, S.K.; Ramani, V.C.; Hennings, L.; Haun, R.S. Kallikrein 7 enhances pancreatic cancer cell invasion by shedding E-cadherin (2007), Cancer, 109, 1811-1820.
[Shan 2006] Shan, S.J.; Scorilas, A.; Katsaros, D.; Rigault de la Longrais, I.; Massobrio, M.; Diamandis, E.P. Unfavorable prognostic value of human kallikrein 7 quantified by ELISA in ovarian cancer cytosols (2006), Clin. Chem., 52, 1879-1886.
[Fernandez 2008] Fernandez, I.S.; Staendker, L.; Maegert, H.J.; Forssmann, W.G.; Gimenez-Gallego, G.; Romero, A. Crystal structure of human epidermal kallikrein 7 (hK7) synthesized directly in its native state in E. coli: insights into the atomic basis of its inhibition by LEKTI domain 6 (LD6) (2008), J. Mol. Biol., 377, 1488-1497.
[Debela 2008] Debela, M.; Beaufort, N.; Magdolen, V.; Schechter, N.M.; Craik, C.S.; Schmitt, M.; Bode, W.; Goettig, P. Structures and specificity of the human kallikrein-related peptidases KLK 4, 5, 6, and 7 (2008), Biol. Chem., 389, 623-632.
[Pettus 2009] Pettus, J.R.; Johnson, J.J.; Shi, Z.; Davis, J.W.; Koblinski, J.; Ghosh, S.; Liu, Y.; Ravosa, M.J.; Frazier, S.; Stack, M.S. Multiple kallikrein (KLK 5, 7, 8, and 10) expression in squamous cell carcinoma of the oral cavity (2009), Histol. Histopathol., 24, 197-207.
[Buraczewska 2009] Buraczewska, I.; Berne, B.; Lindberg, M.; Loden, M.; Toermae, H. Long-term treatment with moisturizers affects the mRNA levels of genes involved in keratinocyte differentiation and desquamation (2009), Arch. Dermatol. Res., 301, 175-181.
[Xuan 2008] Xuan, Q.; Yang, X.; Mo, L.; Huang, F.; Pang, Y.; Qin, M.; Chen, Z.; He, M.; Wang, Q.; Mo, Z.N. Expression of the serine protease kallikrein 7 and its inhibitor antileukoprotease is decreased in prostate cancer (2008), Arch. Pathol. Lab. Med., 132, 1796-1801.
[Eissa 2008] Eissa, A.; Diamandis, E.P. Human tissue kallikreins as promiscuous modulators of homeostatic skin barrier functions (2008), Biol. Chem., 389, 669-680.
[Dong 2008] Dong, Y.; Matigian, N.; Harvey, T.J.; Samaratunga, H.; Hooper, J.D.; Clements, J.A. Tissue-specific promoter utilisation of the kallikrein-related peptidase genes, KLK5 and KLK7, and cellular localisation of the encoded proteins suggest roles in exocrine pancreatic function (2008), Biol. Chem., 389, 99-109.
[Ramani 2008b] Ramani, V.C.; Hennings, L.; Haun, R.S. Desmoglein 2 is a substrate of kallikrein 7 in pancreatic cancer (2008), BMC Cancer, 8, 373.
[Termini 2008] Termini, L.; Boccardo, E.; Esteves, G.H.; Hirata, R.; Martins, W.K.; Colo, A.E.; Neves, E.J.; Villa, L.L.; Reis, L.F. Characterization of global transcription profile of normal and HPV-immortalized keratinocytes and their response to TNF treatment (2008), BMC Med. Genomics, 1, 29.
[Weidinger 2008] Weidinger, S.; Baurecht, H.; Wagenpfeil, S.; Henderson, J.; Novak, N.; Sandilands, A.; Chen, H.; Rodriguez, E.; ORegan, G.M.; Watson, R.; Liao, H.; Zhao, Y.; Barker, J.N.; Allen, M.; Reynolds, N.; Meggitt, S.; Northstone, K.; Smith, G.D.; Strobl, C.; Stahl, C.; Kneib, T.; Klopp, N.; Bieber, T.; Behren, B.e.h.r.e.n.d. Analysis of the individual and aggregate genetic contributions of previously identified serine peptidase inhibitor Kazal type 5 (SPINK5), kallikrein-related peptidase 7 (KLK7), and filaggrin (FLG) polymorphisms to eczema risk (2008), J. Allergy Clin. Immunol., 122, 560-568.
[Doering 2009] Doering, K.; Meder, G.; Hinnenberger, M.; Woelcke, J.; Mayr, L.M.; Hassiepen, U. A fluorescence lifetime-based assay for protease inhibitor profiling on human kallikrein 7 (2009), J. Biomol. Screen., 14, 1-9.
[Ramani 2008c] Ramani, V.C.; Haun, R.S. Expression of kallikrein 7 diminishes pancreatic cancer cell adhesion to vitronectin and enhances urokinase-type plasminogen activator receptor shedding (2008), Pancreas, 37, 399-404.
[Gabril 2010] Gabril, M.; White, N.M.; Moussa, M.; Chow, T.F.; Metias, S.M.; Fatoohi, E.; Yousef, G.M. Immunohistochemical analysis of kallikrein-related peptidases in the normal kidney and renal tumors: potential clinical implications (2010), Biol. Chem., 391, 403-409.
[Ohler 2010] Ohler, A.; Debela, M.; Wagner, S.; Magdolen, V.; Becker-Pauly, C. Analyzing the protease web in skin: meprin metalloproteases are activated specifically by KLK4, 5 and 8 vice versa leading to processing of proKLK7 thereby triggering its activation (2010), Biol. Chem., 391, 455-460.
[Dong 2010] Dong, Y.; Tan, O.L.; Loessner, D.; Stephens, C.; Walpole, C.; Boyle, G.M.; Parsons, P.G.; Clements, J.A. Kallikrein-related peptidase 7 promotes multicellular aggregation via the alpha(5)beta(1) integrin pathway and paclitaxel chemoresistance in serous epithelial ovarian carcinoma (2010), Cancer Res., 70, 2624-2633.
[Li 2009] Li, X.; Liu, J.; Wang, Y.; Zhang, L.; Ning, L.; Feng, Y. Parallel underexpression of kallikrein 5 and kallikrein 7 mRNA in breast malignancies (2009), Cancer Sci., 100, 601-607.
[Termini 2010] Termini, L.; Maciag, P.C.; Soares, F.A.; Nonogaki, S.; Pereira, S.M.; Alves, V.A.; Longatto-Filho, A.; Villa, L.L. Analysis of human kallikrein 7 expression as a potential biomarker in cervical neoplasia (2010), Int. J. Cancer, 127, 485-490.
[Morizane 2010] Morizane, S.; Yamasaki, K.; Kabigting, F.D.; Gallo, R.L. Kallikrein expression and cathelicidin processing are independently controlled in keratinocytes by calcium, vitamin D3, and retinoic acid (2010), J. Invest. Dermatol., 130, 1297-1306.
[Talieri 2009] Talieri, M.; Mathioudaki, K.; Prezas, P.; Alexopoulou, D.K.; Diamandis, E.P.; Xynopoulos, D.; Ardavanis, A.; Arnogiannaki, N.; Scorilas, A. Clinical significance of kallikrein-related peptidase 7 (KLK7) in colorectal cancer (2009), Thromb. Haemost., 101, 741-747.
[Ramani 2011] Ramani, V.C.; Kaushal, G.P.; Haun, R.S. Proteolytic action of kallikrein-related peptidase 7 produces unique active matrix metalloproteinase-9 lacking the C-terminal hemopexin domains (2011), Biochim. Biophys. Acta, 1813, 1525-1531.
[Jamaspishvili 2011] Jamaspishvili, T.; Scorilas, A.; Kral, M.; Khomeriki, I.; Kurfurstova, D.; Kolar, Z.; Bouchal, J. Immunohistochemical localization and analysis of kallikrein-related peptidase 7 and 11 expression in paired cancer and benign foci in prostate cancer patients (2011), Neoplasma, 58, 298-303.
[Oliveira 2015] Oliveira, J.R.; Bertolin, T.C.; Andrade, D.; Oliveira, L.C.; Kondo, M.Y.; Santos, J.A.; Blaber, M.; Juliano, L.; Severino, B.; Caliendo, G.; Santagada, V.; Juliano, M.A. Specificity studies on Kallikrein-related peptidase 7 (KLK7) and effects of osmolytes and glycosaminoglycans on its peptidase activity (2015), Biochim. Biophys. Acta, 1854, 73-83.
[Walker 2014] Walker, F.; Nicole, P.; Jallane, A.; Soosaipillai, A.; Mosbach, V.; Oikonomopoulou, K.; Diamandis, E.P.; Magdolen, V.; Darmoul, D. Kallikrein-related peptidase 7 (KLK7) is a proliferative factor that is aberrantly expressed in human colon cancer (2014), Biol. Chem., 395, 1075-1086.
[Shropshire 2014] Shropshire, T.D.; Reifert, J.; Rajagopalan, S.; Baker, D.; Feinstein, S.C.; Daugherty, P.S. Amyloid ? peptide cleavage by kallikrein 7 attenuates fibril growth and rescues neurons from Abeta-mediated toxicity in vitro (2014), Biol. Chem., 395, 109-118.
[Arama 2015] Arama, D.; Soualmia, F.; Lisowski, V.; Longevial, J.; Bosc, E.; Maillard, L.; Martinez, J.; Masurier, N.; El Amri, C. Pyrido-imidazodiazepinones as a new class of reversible inhibitors of human kallikrein 7 (2015), Eur. J. Med. Chem., 93, 203-213.
[Li 2014] Li, W.; Zhao, Y.; Ren, L.; Wu, X. Serum human kallikrein 7 represents a new marker for cervical cancer (2014), Med. Oncol., 31, 208.
[Murafuji 2019] Murafuji, H.; Muto, T.; Goto, M.; Imajo, S.; Sugawara, H.; Oyama, Y.; Minamitsuji, Y.; Miyazaki, S.; Murai, K.; Fujioka, H. Discovery and structure-activity relationship of imidazolinylindole derivatives as kallikrein 7 inhibitors (2019), Bioorg. Med. Chem. Lett., 29, 334-338 .
[de Veer 2017] de Veer, S.J.; Furio, L.; Swedberg, J.E.; Munro, C.A.; Brattsand, M.; Clements, J.A.; Hovnanian, A.; Harris, J.M. Selective substrates and inhibitors for kallikrein-related peptidase 7 (KLK7) shed light on KLK proteolytic activity in the stratum corneum (2017), J. Invest. Dermatol., 137, 430-439 .
[Silva 2017] Silva, L.M.; Stoll, T.; Kryza, T.; Stephens, C.R.; Hastie, M.L.; Irving-Rodgers, H.F.; Dong, Y.; Gorman, J.J.; Clements, J.A. Mass spectrometry-based determination of kallikrein-related peptidase 7 (KLK7) cleavage preferences and subsite dependency (2017), Sci. Rep., 7, 6789 .